Ion Channels
KEGG BRITE hierarchy ko04040

Ligand-gated channels:
GABA-A
  K05175 GABRA; gamma-aminobutyric acid receptor subunit alpha
  K05181 GABRB; gamma-aminobutyric acid receptor subunit beta
  K05184 GABRD; gamma-aminobutyric acid receptor subunit delta
  K05185 GABRE; gamma-aminobutyric acid receptor subunit epsilon
  K05186 GABRG; gamma-aminobutyric acid receptor subunit gamma
  K05189 GABRP; gamma-aminobutyric acid receptor subunit pi
  K05190 GABRR; gamma-aminobutyric acid receptor subunit rho
  K05192 GABRQ; gamma-aminobutyric acid receptor subunit theta
Glycine
  K05193 GLRA1; glycine receptor alpha-1
  K05194 GLRA2; glycine receptor alpha-2
  K05195 GLRA3; glycine receptor alpha-3
  K05271 GLRA4; glycine receptor alpha-4
  K05196 GLRB; glycine receptor beta
Acetylcholine (nicotinic)
  K04803 CHRNA1; nicotinic acetylcholine receptor alpha-1
  K04804 CHRNA2; nicotinic acetylcholine receptor alpha-2
  K04805 CHRNA3; nicotinic acetylcholine receptor alpha-3
  K04806 CHRNA4; nicotinic acetylcholine receptor alpha-4
  K04807 CHRNA5; nicotinic acetylcholine receptor alpha-5
  K04808 CHRNA6; nicotinic acetylcholine receptor alpha-6
  K04809 CHRNA7; nicotinic acetylcholine receptor alpha-7
  K04810 CHRNA9; nicotinic acetylcholine receptor alpha-9
  K04811 CHRNA10; nicotinic acetylcholine receptor alpha-10
  K05312 CHRNN; nicotinic acetylcholine receptor, invertebrate
  K04812 CHRNB1; nicotinic acetylcholine receptor beta-1
  K04813 CHRNB2; nicotinic acetylcholine receptor beta-2
  K04814 CHRNB3; nicotinic acetylcholine receptor beta-3
  K04815 CHRNB4; nicotinic acetylcholine receptor beta-4
  K04816 CHRND; nicotinic acetylcholine receptor delta
  K04817 CHRNE; nicotinic acetylcholine receptor epsilon
  K04818 CHRNG; nicotinic acetylcholine receptor gamma
Serotonin (5-HT3)
  K04819 HTR3; 5-hydroxytryptamine receptor 3
Zinc-activated channel
  K16888 ZACN; zinc-activated ligand-gated ion channel
Glutamate (ionotropic)
  K05197 GRIA1; glutamate receptor 1
  K05198 GRIA2; glutamate receptor 2
  K05199 GRIA3; glutamate receptor 3
  K05200 GRIA4; glutamate receptor 4
  K05201 GRIK1; glutamate receptor, ionotropic kainate 1
  K05202 GRIK2; glutamate receptor, ionotropic kainate 2
  K05203 GRIK3; glutamate receptor, ionotropic kainate 3
  K05204 GRIK4; glutamate receptor, ionotropic kainate 4
  K05205 GRIK5; glutamate receptor, ionotropic kainate 5
  K05206 GRID1; glutamate receptor delta-1 subunit
  K05207 GRID2; glutamate receptor delta-2 subunit
  K05313 GRIN; glutamate receptor, ionotropic, invertebrate
  K05387 GRIP; glutamate receptor, ionotropic, plant
  K05208 GRIN1; glutamate receptor ionotropic, NMDA 1
  K05209 GRIN2A; glutamate receptor ionotropic, NMDA 2A
  K05210 GRIN2B; glutamate receptor ionotropic, NMDA 2B
  K05211 GRIN2C; glutamate receptor ionotropic, NMDA 2C
  K05212 GRIN2D; glutamate receptor ionotropic, NMDA 2D
  K05213 GRIN3A; glutamate receptor ionotropic, NMDA 3A
  K05214 GRIN3B; glutamate receptor ionotropic, NMDA 3B
Histamine
  K05397 HCL, HISCL; histamine-gated chloride channel
Anionic glutamate
  K05273 GRGLCN; glutamate receptor, anionic
Epithelial sodium channel (ENaC)
  K04824 SCNN1A, ENACA; amiloride-sensitive sodium channel subunit alpha
  K04825 SCNN1B, ENACB; amiloride-sensitive sodium channel subunit beta
  K04826 SCNN1D, ENACD; amiloride-sensitive sodium channel subunit delta
  K04827 SCNN1G, ENACG; amiloride-sensitive sodium channel subunit gamma
Acid-sensing ion channel (ASIC)
  K04829 ASIC1, ACCN2, BNAC2; acid-sensing ion channel 1
  K04828 ASIC2, ACCN1, BNAC1; acid-sensing ion channel 2
  K04830 ASIC3, ACCN3; acid-sensing ion channel 3
  K04831 ASIC4, ACCN4, BNAC4; acid-sensing ion channel 4
  K04832 ASIC5, ACCN5; acid-sensing ion channel 5
  K03440 ASICN; acid-sensing ion channel, other
ATP-gated cation channel (P2X)
  K05215 P2RX1; P2X purinoceptor 1
  K05216 P2RX2; P2X purinoceptor 2
  K05217 P2RX3; P2X purinoceptor 3
  K05218 P2RX4; P2X purinoceptor 4
  K05219 P2RX5; P2X purinoceptor 5
  K05221 P2RX6, P2RXL1; P2X purinoceptor 6
  K05220 P2RX7; P2X purinoceptor 7
IP3 receptor
  K04958 ITPR1; inositol 1,4,5-triphosphate receptor type 1
  K04959 ITPR2; inositol 1,4,5-triphosphate receptor type 2
  K04960 ITPR3; inositol 1,4,5-triphosphate receptor type 3

Voltage-gated cation channels:
Sodium channel, voltage-gated (Nav)
  K04833 SCN1A, NAV1.1; voltage-gated sodium channel type I alpha
  K04834 SCN2A, NAV1.2; voltage-gated sodium channel type II alpha
  K04836 SCN3A, NAV1.3; voltage-gated sodium channel type III alpha
  K04837 SCN4A, NAV1.4; voltage-gated sodium channel type IV alpha
  K04838 SCN5A, NAV1.5; voltage-gated sodium channel type V alpha
  K04839 SCN7A, SCN6A; voltage-gated sodium channel type VII alpha
  K04840 SCN8A, NAV1.6; voltage-gated sodium channel type VIII alpha
  K04841 SCN9A, NAV1.7; voltage-gated sodium channel type IX alpha
  K04842 SCN10A, NAV1.8; voltage-gated sodium channel type X alpha
  K04843 SCN11A, NAV1.9; voltage-gated sodium channel type XI alpha
  K04845 SCN1B; voltage-gated sodium channel type I beta
  K04846 SCN2B; voltage-gated sodium channel type II beta
  K04847 SCN3B; voltage-gated sodium channel type III beta
  K04848 SCN4B; voltage-gated sodium channel type IV beta
Calcium channel, voltage-gated (Cav)
  K04344 CACNA1A, CAV2.1; voltage-dependent calcium channel P/Q type alpha-1A
  K04849 CACNA1B, CAV2.2; voltage-dependent calcium channel N type alpha-1B
  K04850 CACNA1C, CAV1.2; voltage-dependent calcium channel L type alpha-1C
  K04851 CACNA1D, CAV1.3; voltage-dependent calcium channel L type alpha-1D
  K04852 CACNA1E, CAV2.3; voltage-dependent calcium channel R type alpha-1E
  K04853 CACNA1F, CAV1.4; voltage-dependent calcium channel L type alpha-1F
  K04854 CACNA1G, CAV3.1; voltage-dependent calcium channel T type alpha-1G
  K04855 CACNA1H, CAV3.2; voltage-dependent calcium channel T type alpha-1H
  K04856 CACNA1I, CAV3.3; voltage-dependent calcium channel T type alpha-1I
  K04857 CACNA1S, CAV1.1; voltage-dependent calcium channel L type alpha-1S
  K04858 CACNA2D1; voltage-dependent calcium channel alpha-2/delta-1
  K04859 CACNA2D2; voltage-dependent calcium channel alpha-2/delta-2
  K04860 CACNA2D3; voltage-dependent calcium channel alpha-2/delta-3
  K04861 CACNA2D4; voltage-dependent calcium channel alpha-2/delta-4
  K04862 CACNB1; voltage-dependent calcium channel beta-1
  K04863 CACNB2; voltage-dependent calcium channel beta-2
  K04864 CACNB3; voltage-dependent calcium channel beta-3
  K04865 CACNB4; voltage-dependent calcium channel beta-4
  K04866 CACNG1; voltage-dependent calcium channel gamma-1
  K04867 CACNG2; voltage-dependent calcium channel gamma-2
  K04868 CACNG3; voltage-dependent calcium channel gamma-3
  K04869 CACNG4; voltage-dependent calcium channel gamma-4
  K04870 CACNG5; voltage-dependent calcium channel gamma-5
  K04871 CACNG6; voltage-dependent calcium channel gamma-6
  K04872 CACNG7; voltage-dependent calcium channel gamma-7
  K04873 CACNG8; voltage-dependent calcium channel gamma-8
  K28852 TMEM37; voltage-dependent calcium channel gamma-like subunit
  K28855 CACHD1; VWFA and cache domain-containing protein 1
Calcium channel, sperm-associated (CatSper)
  K16889 CATSPER1; cation channel sperm-associated protein 1
  K16890 CATSPER2; cation channel sperm-associated protein 2
  K16891 CATSPER3; cation channel sperm-associated protein 3
  K16892 CATSPER4; cation channel sperm-associated protein 4
  K16893 CATSPERB; cation channel sperm-associated protein subunit beta
  K16894 CATSPERG; cation channel sperm-associated protein subunit gamma
  K16895 CATSPERD; cation channel sperm-associated protein subunit delta
  K25642 CATSPERE; cation channel sperm-associated protein subunit epsilon
  K25643 CATSPERZ, TEX40; cation channel sperm-associated protein subunit zeta
  K28861 CATSPERQ, TMEM249; cation channel sperm-associated auxiliary subunit theta
Calcium channel, two-pore (TPC)
  K16896 TPCN1; two pore calcium channel protein 1
  K14077 TPCN2; two pore calcium channel protein 2
  K16897 TPCN3; two pore calcium channel protein 3
  K16900 TPC1, CCH1; two pore calcium channel protein, plant
Potassium channel, voltage-gated (Kv)
  K04874 KCNA1, KV1.1; potassium voltage-gated channel Shaker-related subfamily A member 1
  K04875 KCNA2, KV1.2; potassium voltage-gated channel Shaker-related subfamily A member 2
  K04876 KCNA3, KV1.3; potassium voltage-gated channel Shaker-related subfamily A member 3
  K04877 KCNA4, KV1.4; potassium voltage-gated channel Shaker-related subfamily A member 4
  K04878 KCNA5, KV1.5; potassium voltage-gated channel Shaker-related subfamily A member 5
  K04879 KCNA6, KV1.6; potassium voltage-gated channel Shaker-related subfamily A member 6
  K04880 KCNA7, KV1.7; potassium voltage-gated channel Shaker-related subfamily A member 7
  K04881 KCNA10, KV1.8; potassium voltage-gated channel Shaker-related subfamily A member 10
  K04882 KCNAB1; potassium voltage-gated channel Shaker-related subfamily A, beta member 1
  K04883 KCNAB2; potassium voltage-gated channel Shaker-related subfamily A, beta member 2
  K04884 KCNAB3; potassium voltage-gated channel Shaker-related subfamily A, beta member 3
  K04885 KCNB1, KV2.1; potassium voltage-gated channel Shab-related subfamily B member 1
  K04886 KCNB2, KV2.2; potassium voltage-gated channel Shab-related subfamily B member 2
  K04887 KCNC1, KV3.1; potassium voltage-gated channel Shaw-related subfamily C member 1
  K04888 KCNC2, KV3.2; potassium voltage-gated channel Shaw-related subfamily C member 2
  K04889 KCNC3, KV3.3; potassium voltage-gated channel Shaw-related subfamily C member 3
  K04890 KCNC4, KV3.4; potassium voltage-gated channel Shaw-related subfamily C member 4
  K04891 KCND1, KV4.1; potassium voltage-gated channel Shal-related subfamily D member 1
  K04892 KCND2, KV4.2; potassium voltage-gated channel Shal-related subfamily D member 2
  K04893 KCND3, KV4.3; potassium voltage-gated channel Shal-related subfamily D member 3
  K04894 KCNE1; potassium voltage-gated channel Isk-related subfamily E member 1
  K04895 KCNE1L; potassium voltage-gated channel Isk-related subfamily E member 1-like
  K04896 KCNE2; potassium voltage-gated channel Isk-related subfamily E member 2
  K04897 KCNE3; potassium voltage-gated channel Isk-related subfamily E member 3
  K04898 KCNE4; potassium voltage-gated channel Isk-related subfamily E member 4
  K04899 KCNF1, KV5.1; potassium voltage-gated channel subfamily F member 1
  K04900 KCNG1, KV6.1; potassium voltage-gated channel subfamily G member 1
  K04901 KCNG2, KV6.2; potassium voltage-gated channel subfamily G member 2
  K04902 KCNG3, KV6.3; potassium voltage-gated channel subfamily G member 3
  K04903 KCNG4, KV6.4; potassium voltage-gated channel subfamily G member 4
  K04904 KCNH1, KV10.1; potassium voltage-gated channel Eag-related subfamily H member 1
  K04905 KCNH2, KV11.1; potassium voltage-gated channel Eag-related subfamily H member 2
  K04906 KCNH3, KV12.2; potassium voltage-gated channel Eag-related subfamily H member 3
  K04907 KCNH4, KV12.3; potassium voltage-gated channel Eag-related subfamily H member 4
  K04908 KCNH5, KV10.2; potassium voltage-gated channel Eag-related subfamily H member 5
  K04909 KCNH6, KV11.2; potassium voltage-gated channel Eag-related subfamily H member 6
  K04910 KCNH7, KV11.3; potassium voltage-gated channel Eag-related subfamily H member 7
  K04911 KCNH8, KV12.1; potassium voltage-gated channel Eag-related subfamily H member 8
  K04926 KCNQ1, KV7.1; potassium voltage-gated channel KQT-like subfamily member 1
  K04927 KCNQ2, KV7.2; potassium voltage-gated channel KQT-like subfamily member 2
  K04928 KCNQ3, KV7.3; potassium voltage-gated channel KQT-like subfamily member 3
  K04929 KCNQ4, KV7.4; potassium voltage-gated channel KQT-like subfamily member 4
  K04930 KCNQ5, KV7.5; potassium voltage-gated channel KQT-like subfamily member 5
  K04931 KCNS1, KV9.1; potassium voltage-gated channel delayed-rectifier subfamily S member 1
  K04932 KCNS2, KV9.2; potassium voltage-gated channel delayed-rectifier subfamily S member 2
  K04933 KCNS3, KV9.3; potassium voltage-gated channel delayed-rectifier subfamily S member 3
  K04934 KCNV1, KV8.1; potassium channel subfamily V member 1
  K04935 KCNV2, KV8.2; potassium channel subfamily V member 2
Potassium channel, calcium- and sodium-activated (KCa/KNa)
  K04936 KCNMA1, KCA1.1; potassium large conductance calcium-activated channel subfamily M alpha member 1
  K05274 KCNMA3, KCNU1, KCA5.1; potassium large conductance calcium-activated channel subfamily M alpha member 3
  K04937 KCNMB1; potassium large conductance calcium-activated channel subfamily M beta member 1
  K04938 KCNMB2; potassium large conductance calcium-activated channel subfamily M beta member 2
  K04939 KCNMB3; potassium large conductance calcium-activated channel subfamily M beta member 3
  K04941 KCNMB4; potassium large conductance calcium-activated channel subfamily M beta member 4
  K28881 LRRC26; potassium large conductance calcium-activated channel auxiliary gamma subunit LRRC26
  K28882 LRRC38; potassium large conductance calcium-activated channel auxiliary gamma subunit LRRC38
  K28883 LRRC52; potassium large conductance calcium-activated channel auxiliary gamma subunit LRRC52
  K28884 LRRC55; potassium large conductance calcium-activated channel auxiliary gamma subunit LRRC55
  K04942 KCNN1, KCA2.1; potassium intermediate/small conductance calcium-activated channel subfamily N member 1
  K04943 KCNN2, KCA2.2; potassium intermediate/small conductance calcium-activated channel subfamily N member 2
  K04944 KCNN3, KCA2.3; potassium intermediate/small conductance calcium-activated channel subfamily N member 3
  K04945 KCNN4, KCA3.1; potassium intermediate/small conductance calcium-activated channel subfamily N member 4
  K04946 KCNT1, KNA1.1; potassium channel subfamily T member 1
  K04947 KCNT2, KNA1.2; potassium channel subfamily T member 2
Potassium channel, two-pore domain (K2P)
  K04912 KCNK1, K2P1.1; potassium channel subfamily K member 1
  K04913 KCNK2, K2P2.1; potassium channel subfamily K member 2
  K04914 KCNK3, K2P3.1; potassium channel subfamily K member 3
  K04915 KCNK4, K2P4.1; potassium channel subfamily K member 4
  K04916 KCNK5, K2P5.1; potassium channel subfamily K member 5
  K04917 KCNK6, K2P6.1; potassium channel subfamily K member 6
  K04918 KCNK7, K2P7.1; potassium channel subfamily K member 7
  K04919 KCNK9, K2P9.1; potassium channel subfamily K member 9
  K04920 KCNK10, K2P10.1; potassium channel subfamily K member 10
  K04921 KCNK12, K2P12.1; potassium channel subfamily K member 12
  K04922 KCNK13, K2P13.1; potassium channel subfamily K member 13
  K04923 KCNK15, K2P15.1; potassium channel subfamily K member 15
  K04924 KCNK16, K2P16.1; potassium channel subfamily K member 16
  K04925 KCNK17, K2P17.1; potassium channel subfamily K member 17
  K20007 KCNK18, K2P18.1; potassium channel subfamily K member 18
  K05323 KCNKN; potassium channel subfamily K, invertebrate
  K05389 KCNKF; potassium channel subfamily K, other eukaryote
Potassium channel, inwardly-rectifying (Kir)
  K04995 KCNJ1, KIR1.1; potassium inwardly-rectifying channel subfamily J member 1
  K04996 KCNJ2, KIR2.1; potassium inwardly-rectifying channel subfamily J member 2
  K04997 KCNJ3, KIR3.1; potassium inwardly-rectifying channel subfamily J member 3
  K04998 KCNJ4, KIR2.3; potassium inwardly-rectifying channel subfamily J member 4
  K04999 KCNJ5, KIR3.4; potassium inwardly-rectifying channel subfamily J member 5
  K05000 KCNJ6, KIR3.2; potassium inwardly-rectifying channel subfamily J member 6
  K05001 KCNJ8, KIR6.1; potassium inwardly-rectifying channel subfamily J member 8
  K05002 KCNJ9, KIR3.3; potassium inwardly-rectifying channel subfamily J member 9
  K05003 KCNJ10, KIR4.1; potassium inwardly-rectifying channel subfamily J member 10
  K05004 KCNJ11, KIR6.2; potassium inwardly-rectifying channel subfamily J member 11
  K05005 KCNJ12_18, KIR2.2, KIR2.6; potassium inwardly-rectifying channel subfamily J member 12/18
  K05006 KCNJ13, KIR7.1; potassium inwardly-rectifying channel subfamily J member 13
  K05007 KCNJ14, KIR2.4; potassium inwardly-rectifying channel subfamily J member 14
  K05008 KCNJ15, KIR4.2; potassium inwardly-rectifying channel subfamily J member 15
  K05009 KCNJ16, KIR5.1; potassium inwardly-rectifying channel subfamily J member 16
  K05330 KCNJN; potassium inwardly-rectifying channel subfamily J, other
Transient receptor potential channel (TRP)
  K04984 TRPA1, ANKTM1; transient receptor potential cation channel subfamily A member 1
  K04964 TRPC1; transient receptor potential cation channel subfamily C member 1
  K04965 TRPC2; transient receptor potential cation channel subfamily C member 2
  K04966 TRPC3; transient receptor potential cation channel subfamily C member 3
  K04967 TRPC4; transient receptor potential cation channel subfamily C member 4
  K04968 TRPC5; transient receptor potential cation channel subfamily C member 5
  K04969 TRPC6; transient receptor potential cation channel subfamily C member 6
  K04970 TRPC7; transient receptor potential cation channel subfamily C member 7
  K13803 TRPL; transient-receptor-potential-like protein
  K05222 TRPV1; transient receptor potential cation channel subfamily V member 1
  K04971 TRPV2; transient receptor potential cation channel subfamily V member 2
  K04972 TRPV3; transient receptor potential cation channel subfamily V member 3
  K04973 TRPV4; transient receptor potential cation channel subfamily V member 4
  K04974 TRPV5; transient receptor potential cation channel subfamily V member 5
  K04975 TRPV6; transient receptor potential cation channel subfamily V member 6
  K04976 TRPM1; transient receptor potential cation channel subfamily M member 1
  K04977 TRPM2; transient receptor potential cation channel subfamily M member 2 [EC:3.6.1.13]
  K04978 TRPM3; transient receptor potential cation channel subfamily M member 3
  K04979 TRPM4; transient receptor potential cation channel subfamily M member 4
  K04980 TRPM5; transient receptor potential cation channel subfamily M member 5
  K04981 TRPM6, CHAK2; transient receptor potential cation channel subfamily M member 6 [EC:2.7.11.1]
  K04982 TRPM7, CHAK1; transient receptor potential cation channel subfamily M member 7 [EC:2.7.11.1]
  K04983 TRPM8; transient receptor potential cation channel subfamily M member 8
  K28613 YVC1, TRPY; calcium channel YVC1
  K04992 MCOLN1, TRPML1; mucolipin 1
  K04993 MCOLN2, TRPML2; mucolipin 2
  K04994 MCOLN3, TRPML3; mucolipin 3
  K04986 PKD2; polycystin 2
  K04990 PKD2L1; polycystin 2L1
  K04991 PKD2L2; polycystin 2L2
  K04985 PKD1; polycystin 1
  K04987 PKD1L1; polycystin 1L1
  K04988 PKD1L2; polycystin 1L2
  K04989 PKD1L3; polycystin 1L3
Cyclic nucleotide-gated channel (CNG)
  K04948 CNGA1; cyclic nucleotide gated channel alpha 1
  K04949 CNGA2; cyclic nucleotide gated channel alpha 2
  K04950 CNGA3; cyclic nucleotide gated channel alpha 3
  K04951 CNGA4; cyclic nucleotide gated channel alpha 4
  K04952 CNGB1; cyclic nucleotide gated channel beta 1
  K04953 CNGB3; cyclic nucleotide gated channel beta 3
  K27629 CNGC17; cyclic nucleotide gated channel 17
  K05391 CNGC; cyclic nucleotide gated channel, plant
Cyclic nucleotide-gated channel (HCN)
  K04954 HCN1; hyperpolarization activated cyclic nucleotide-gated potassium channel 1
  K04955 HCN2; hyperpolarization activated cyclic nucleotide-gated potassium channel 2
  K04956 HCN3; hyperpolarization activated cyclic nucleotide-gated potassium channel 3
  K04957 HCN4; hyperpolarization activated cyclic nucleotide-gated potassium channel 4
Sodium leak channel, non-selective
  K21863 NALCN; sodium leak channel non-selective protein
  K24014 UNC79; protein unc-79
  K24015 UNC80; protein unc-80
Proton channel, voltage-gated (Hv)
  K22644 HVCN1, HV1; voltage-gated hydrogen channel 1
Ryanodine receptor
  K04961 RYR1; ryanodine receptor 1
  K04962 RYR2; ryanodine receptor 2
  K04963 RYR3; ryanodine receptor 3

Chloride channels:
Chloride channel (CLC)
  K05010 CLCN1; chloride channel 1, skeletal muscle
  K05011 CLCN2; chloride channel 2
  K05012 CLCN3_4_5; chloride channel 3/4/5
  K05015 CLCN6; chloride channel 6
  K05016 CLCN7; chloride channel 7
  K05017 CLCNKA; chloride channel Ka
  K05018 CLCNKB; chloride channel Kb
  K23863 OSTM1; osteopetrosis-associated transmembrane protein 1 (chloride channel 7 beta subunit)
  K19331 BSND; barttin (chloride channel Ka/b beta subunit)
Chloride channel, intracellular (CLIC)
  K05021 CLIC1; chloride intracellular channel protein 1
  K05022 CLIC2; chloride intracellular channel protein 2
  K05023 CLIC3; chloride intracellular channel protein 3
  K05024 CLIC4; chloride intracellular channel protein 4
  K05025 CLIC5; chloride intracellular channel protein 5
  K05026 CLIC6; chloride intracellular channel protein 6
Chloride channel, calcium-activated (CaCC)
  K19496 ANO1, DOG1, TMEM16A; anoctamin-1
  K19497 ANO2, TMEM16B; anoctamin-2
  K19498 ANO3, TMEM16C; anoctamin-3
  K19499 ANO4, TMEM16D; anoctamin-4
  K19480 ANO5, GDD1, TMEM16E; anoctamin-5
  K19500 ANO6, TMEM16F; anoctamin-6
  K19501 ANO7, NGEP, TMEM16G; anoctamin-7
  K19502 ANO8, TMEM16H; anoctamin-8
  K19503 ANO9, TMEM16J; anoctamin-9
  K19327 ANO10, TMEM16K; anoctamin-10
  K05027 CLCA1; calcium-activated chloride channel regulator 1
  K05028 CLCA2; calcium-activated chloride channel regulator 2
  K05030 CLCA3_4; calcium-activated chloride channel regulator 3/4
Chloride channel, volume-regulated (VRAC)
  K22038 LRRC8; volume-regulated anion channel
Maxi chloride channel (VDAC)
  K05862 VDAC1; voltage-dependent anion channel protein 1
  K15040 VDAC2; voltage-dependent anion channel protein 2
  K15041 VDAC3; voltage-dependent anion channel protein 3

Other channels:
Calcium channel, calcium release-activated (Orai)
  K16056 ORAI1; calcium release-activated calcium channel protein 1
  K16057 ORAI2; calcium release-activated calcium channel protein 2
  K16058 ORAI3; calcium release-activated calcium channel protein 3
Mechanosensitive channel (Piezo)
  K22128 PIEZO1_2, FAM38; piezo-type mechanosensitive ion channel component 1/2
